# PMT1-PMT2 dolichyl-phosphate-mannose-protein mannosyltransferase complex
Organism: Saccharomyces cerevisiae S288C
Complex Portal accession: CPX-3036
Assembly: Heterodimer

Initiates protein O-mannosylation by catalyzing the transfer of a mannosyl residue from dolichol-phosphate-beta-D-Mannose to Ser and Thr residues of proteins in an alpha-D-mannosidic linkage. Some proteins with moderate Ser/Thr content are O-mannosylated when they are not properly folded. In the endoplasmic reticulum this removes them from folding cycles by reducing engagement with the KAR2 chaperone (P164740). O-mannosyl glycans are important for the stability, localization and/or function of various secretory and membrane proteins and hence cell wall integrity. Acts on both soluble and membrane proteins.

Properties: Endoplasmic reticulum membrane glycoproteins comprising seven transmembrane spanning domains. An Asp-Glu motif in the hydrophilic loop between transmembrane domain 1 and 2 is required for dimerization.

Gene Ontology: endoplasmic reticulum membrane (GO:0005789); regulation of endoplasmic reticulum unfolded protein response (GO:1900101); protein O-linked mannosylation (GO:0035269); fungal-type cell wall biogenesis (GO:0009272); dolichyl-phosphate-mannose-protein mannosyltransferase Pmt1p-Pmt2p dimer complex (GO:0097582); dolichyl-phosphate-mannose-protein mannosyltransferase activity (GO:0004169)

Components:
PMT2 (Dolichyl-phosphate-mannose--protein mannosyltransferase 2, UniProt P31382), 1 copy
PMT1 (Dolichyl-phosphate-mannose--protein mannosyltransferase 1, UniProt P33775), 1 copy

EC: 2.4.1.109
PDB structures: 6p2r, 6p25
EMDB maps: EMD-20240, EMD-20236
Evidence: physical interaction evidence used in manual assertion (ECO:0000353); intact:EBI-457850
References: PMID 23434682